Organism: Mycolicibacterium vanbaalenii (strain DSM 7251 / JCM 13017 / BCRC 16820 / KCTC 9966 / NRRL B-24157 / PYR-1) (Mycobacterium vanbaalenii)

Sub-pathway: L-valine from pyruvate
Step 2 of 4: Ketol-acid reductoisomerase (NADP(+)), gene ilvC (Mvan_2124), UniProt A1T6Y9, EC 1.1.1.86
  (2R)-2,3-dihydroxy-3-methylbutanoate + NADP(+) = (2S)-2-acetolactate + NADPH + H(+) [RHEA:22068]
  (2R,3R)-2,3-dihydroxy-3-methylpentanoate + NADP(+) = (S)-2-ethyl-2-hydroxy-3-oxobutanoate + NADPH + H(+) [RHEA:13493]
  Cofactors: Mg(2+)
  Evidence for the pathway: by sequence model

Pathway: L-valine biosynthesis (amino-acid biosynthesis) in Mycolicibacterium vanbaalenii (strain DSM 7251 / JCM 13017 / BCRC 16820 / KCTC 9966 / NRRL B-24157 / PYR-1) (Mycobacterium vanbaalenii).
